1,6-anhydro-N-acetylmuramate degradation in Synechococcus elongatus (strain ATCC 33912 / PCC 7942 / FACHB-805) (Anacystis nidulans R2)

Class: Amino-sugar metabolism

Member: Anhydro-N-acetylmuramic acid kinase, gene anmK (Synpcc7942_1093), UniProt Q31P96, EC 2.7.1.170
  1,6-anhydro-N-acetyl-beta-muramate + ATP + H2O = N-acetyl-D-muramate 6-phosphate + ADP + H(+) [RHEA:24952]
  Function: Catalyzes the specific phosphorylation of 1,6-anhydro-N-acetylmuramic acid (anhMurNAc) with the simultaneous cleavage of the 1,6-anhydro ring, generating MurNAc-6-P. Is required for the utilization of anhMurNAc either imported from the medium or derived from its own cell wall murein, and thus plays a role in cell wall recycling.
  Evidence for the pathway: by sequence model
